Pathway figure: Long noncoding RNA BFAL1 mediates enterotoxigenic Bacteroides fragilis-related carcinogenesis in colorectal cancer via the RHEB/mTOR pathway
Paper: Long noncoding RNA BFAL1 mediates enterotoxigenic Bacteroides fragilis-related carcinogenesis in colorectal cancer via the RHEB/mTOR pathway. Yujie Bao, et al. Cell Death Dis. 2019 Sep;10(9):675. PMC6742644, F6
Text mining of the figure suggests these Homo sapiens genes: RHEB, RPS6KB1, MTOR

Caption: ETBF may stimulate BFAL1 overexpression, which competitively binds with miR-155-5p and miR-200a-3p, resulting in the activation of the RHEB/mTOR pathway, ultimately promoting CRC tumor growth
